# sn-Glycero-3-phosphocholine
KEGG compound C00670
Also called: Glycerophosphocholine

[Properties]
* Formula: C8H21NO6P
* Exact mass: 258.1106
* Mol weight: 258.23

[Reactions]
* sn-Glycero-3-phosphocholine + H2O <=> Choline + sn-Glycerol 3-phosphate (R01030, EC 3.1.4.2, 3.1.4.46)
* Phosphatidylcholine + 2 H2O <=> sn-Glycero-3-phosphocholine + 2 Fatty acid (R01309, EC 3.1.1.5)
* sn-Glycero-3-phosphocholine + H2O <=> Glycerol + Choline phosphate (R02591, EC 3.1.4.38)
* sn-Glycero-3-phosphocholine + Carboxylate <=> 2-Acyl-sn-glycero-3-phosphocholine + H2O (R02744, EC 3.1.1.5)
* 1-(1-Alkenyl)-sn-glycero-3-phosphocholine + H2O <=> Aldehyde + sn-Glycero-3-phosphocholine (R02745, EC 3.3.2.2)
* 1-Acyl-sn-glycero-3-phosphocholine + H2O <=> sn-Glycero-3-phosphocholine + Fatty acid (R02746, EC 3.1.1.5)
* 2-Acyl-sn-glycero-3-phosphocholine + H2O <=> sn-Glycero-3-phosphocholine + Fatty acid (R02747, EC 3.1.1.5)
* 1-Acyl-sn-glycero-3-phosphocholine + H2O <=> sn-Glycero-3-phosphocholine + Carboxylate (R07291, EC 3.1.1.5)

[Pathways]
* Glycerophospholipid metabolism (map00564)
* Ether lipid metabolism (map00565)
* Choline metabolism in cancer (map05231)

[Comment]
* Same as: D07349

[Cross-references]
* CAS: 28319-77-9
* PubChem: 3939
* ChEBI: 16870 194386
* PDB-CCD: CH5[PDBj]
* J-GLOBAL: J247.898F
